Organism: Homo sapiens

Regulation collected from pathway and interaction resources:
1. AR (Androgen receptor) regulates transcription of [this gene product] [HTRIdb; PMID 20610535]

Intercellular roles and location: intracellular, plasma membrane, transmembrane

Target: TMEM268
Identifier: Q5VZI3
Protein name: Transmembrane protein 268